RAI1 (retinoic acid induced 1)
Signalling relations curated in SPIKE. Organism: Homo sapiens.

Upstream: RARA regulates (effect not stated) RAI1 by transcription regulation [Laperriere 2007, PMID 17239240]
Interacts with: PIN1 (IP) [PMID 16189514, 16713569]; TESC (Y2H) [PMID 16189514, 17145710]